Ingenuity pathway analysis network identified with differential expressed genes
Inhibiting proliferation and migration of lung cancer using small interfering RNA targeting on Aldo-keto reductase family 1 member B10. Zhen Zhou, et al. Mol Med Rep. 2018 Feb;17(2):2153-2160. PMC5783456, Figure 2

Ingenuity pathway analysis network identified with differential expressed genes. Red indicates upregulated genes and green represents the down-regulated ones.

Automatic matches of the figure's words to Homo sapiens gene names (unchecked): CCDC110, DEPTOR, CHKA, ABCA8, RORC, AMBP, CLCN4, AKR1B10, AGR2, FOXA2, AKR1C4, FOXA1, DPPA3, FOXA3, NEUROD1, AKR1C3, HNF4G, NR0B2, POU3F2, TLE2, SEZ6L2, RBP5, PAX9, EMX2, ABCC5
